Organism: Geotalea daltonii (strain DSM 22248 / JCM 15807 / FRC-32) (Geobacter daltonii)

Sub-pathway: protoheme from protoporphyrin-IX
Step 1 of 1: Ferrochelatase, gene hemH (Geob_1076), UniProt B9M326, EC 4.98.1.1
  heme b + 2 H(+) = protoporphyrin IX + Fe(2+) [RHEA:22584]
  Location: Cytoplasm
  Evidence for the pathway: by sequence model

Pathway: protoheme biosynthesis (porphyrin-containing compound metabolism) in Geotalea daltonii (strain DSM 22248 / JCM 15807 / FRC-32) (Geobacter daltonii).
